Gluconeogenesis in Nostoc punctiforme (strain ATCC 29133 / PCC 73102)

Class: Carbohydrate biosynthesis

Member: Glucose-6-phosphate isomerase, gene pgi (Npun_F3925), UniProt B2J5F1, EC 5.3.1.9
  alpha-D-glucose 6-phosphate = beta-D-fructose 6-phosphate [RHEA:11816]
  Location: Cytoplasm
  Function: Catalyzes the reversible isomerization of glucose-6-phosphate to fructose-6-phosphate.
  Evidence for the pathway: by sequence model
Member: Triosephosphate isomerase, gene tpiA (Npun_R4322), UniProt B2JA20, EC 5.3.1.1
  D-glyceraldehyde 3-phosphate = dihydroxyacetone phosphate [RHEA:18585]
  Location: Cytoplasm
  Function: Involved in the gluconeogenesis. Catalyzes stereospecifically the conversion of dihydroxyacetone phosphate (DHAP) to D-glyceraldehyde-3-phosphate (G3P).
  Evidence for the pathway: by sequence model
